# Zc3hav1 (zinc finger CCCH-type containing, antiviral 1)

Organism: Rattus norvegicus
Source: PhosphoSitePlus regulatory sites

Modified sites with a known effect (5):
- S257 phosphorylation: RDRFLHNsLEFLSPV | function: activity, induced | PMID 22514281
- S262 phosphorylation: HNSLEFLsPVVSPLG | function: activity, induced | PMID 22514281
- S266 phosphorylation: EFLSPVVsPLGSGPP | function: activity, induced | PMID 22514281
- S270 phosphorylation: PVVSPLGsGPPSPDV | function: activity, induced | PMID 22514281
- S274 phosphorylation: PLGSGPPsPDVTSCK | function: activity, induced | PMID 22514281

Protein type: RNA-binding; Transferase
UniProt: Q8K3Y6
